Cytokine-induced differentiation of human B cells in vitro: requirement for IL-21 signaling in vivo
Cytokine-Mediated Regulation of Plasma Cell Generation: IL-21 Takes Center Stage. Leen Moens, et al. Front Immunol. 2014;5:65. PMC3927127, Figure 2

Cytokine-induced differentiation of human B cells in vitro: requirement for IL-21 signaling in vivo. In vitro studies demonstrated that human B cells could undergo events such as Ig class switching and differentiation to become Ig-secreting cells following stimulation with a diverse range of cytokines. However, analysis of individuals with hypomorphic mutations in genes encoding STAT3, γc (IL2RG), JAK3, or IL-21R have revealed that this pathway – activated by IL-21 – is critical for the generation of memory B cells and the establishment of Ag-specific Abs in vivo. Thus, although cytokines such as IL-4, IL-13, IL-10, and BAFF/APRIL are strong B-cell growth and differentiation factors, their function is insufficient to compensate for impaired IL-21/IL-21R signaling in vivo in the setting of generating robust, long-lived Ag-specific Ab, and memory responses. Consequently, IL-21-mediated B-cell activation is a necessary and sufficient step in the generation of protective long-lived humoral immune responses in humans.

Candidate Homo sapiens genes, from OCR of the figure and alias matching: BCR, IL21R, JAK3, STAT3, IL10, CD40, CD28, CD80
